Pathway figure: A Eubacterial Riboswitch Class that Senses the Coenzyme Tetrahydrofolate
Paper: A Eubacterial Riboswitch Class that Senses the Coenzyme Tetrahydrofolate. Tyler D. Ames, et al. Chem Biol. ;17(7):681-685. PMC3417113, F1

Caption: (A) Consensus sequence and secondary structure model for the candidate riboswitch aptamer. See for the alignment and methods used to establish nucleotide conservation and covariation. (B) Chemical structures of folate, DHF, THF and other folate derivatives used in this study. (C) Folate biosynthesis and uptake pathway. Genes under control of a THF riboswitch are highlighted with relative frequency of regulatory interaction reflected by the heights of the blue bars. GTP is guanosine-5′-triphosphate; PABA is p-aminobenzoic acid; Glu is L-glutamine.
